RHEA:48480: 1,2-di-(9Z-octadecenoyl)-sn-glycerol + UDP-alpha-D-galactose = 1,2-di-(9Z-octadecenoyl)-3-beta-D-galactosyl-sn-glycerol + UDP + H(+)

Left side:
- 1,2-di-(9Z-octadecenoyl)-sn-glycerol [1,2-dioleoyl-sn-glycerol]: CHEBI:52333; formula C39H72O5, charge 0; SMILES CCCCCCCC/C=C\CCCCCCCC(=O)OC[C@H](CO)OC(=O)CCCCCCC/C=C\CCCCCCCC
- UDP-alpha-D-galactose [UDP-α-D-galactose(2−)]: CHEBI:66914; formula C15H22N2O17P2, charge -2; SMILES O=c1ccn([C@@H]2O[C@H](COP(=O)([O-])OP(=O)([O-])O[C@H]3O[C@H](CO)[C@H](O)[C@H](O)[C@H]3O)[C@@H](O)[C@H]2O)c(=O)[nH]1
Right side:
- 1,2-di-(9Z-octadecenoyl)-3-beta-D-galactosyl-sn-glycerol [1,2-dioleoyl-3-β-D-galactosyl-sn-glycerol]: CHEBI:63775; formula C45H82O10, charge 0; SMILES CCCCCCCC/C=C\CCCCCCCC(=O)OC[C@H](CO[C@@H]1O[C@H](CO)[C@H](O)[C@H](O)[C@H]1O)OC(=O)CCCCCCC/C=C\CCCCCCCC
- UDP [UDP(3−)]: CHEBI:58223; formula C9H11N2O12P2, charge -3; SMILES O=c1ccn([C@@H]2O[C@H](COP(=O)([O-])OP(=O)([O-])[O-])[C@@H](O)[C@H]2O)c(=O)[nH]1
- H(+) [hydron]: CHEBI:15378; formula H, charge 1; SMILES [H+]
Reaction SMILES (left to right): CCCCCCCC/C=C\CCCCCCCC(=O)OC[C@H](CO)OC(=O)CCCCCCC/C=C\CCCCCCCC.O=C1C=CN([C@@H]2O[C@H](COP(=O)([O-])OP(=O)([O-])O[C@H]3O[C@H](CO)[C@H](O)[C@H](O)[C@H]3O)[C@@H](O)[C@H]2O)C(=O)N1>>CCCCCCCC/C=C\CCCCCCCC(=O)OC[C@H](CO[C@@H]1O[C@H](CO)[C@H](O)[C@H](O)[C@H]1O)OC(=O)CCCCCCC/C=C\CCCCCCCC.O=C1C=CN([C@@H]2O[C@H](COP(=O)([O-])OP(=O)([O-])[O-])[C@@H](O)[C@H]2O)C(=O)N1.[H+]
Status: approved, chemically balanced.
Gene Ontology function: GO:0046509 1,2-diacylglycerol 3-beta-galactosyltransferase activity
Specific form of: a 1,2-diacyl-sn-glycerol + UDP-alpha-D-galactose = a 1,2-diacyl-3-O-(beta-D-galactosyl)-sn-glycerol + UDP + H(+) (RHEA:14945)

Enzymes curated in Swiss-Prot (3 proteins, 1 organisms):
- Arabidopsis thaliana (Mouse-ear cress): MGD1, Monogalactosyldiacylglycerol synthase 1, chloroplastic (O81770; physiological direction left-to-right; experimental; PMID:20023301); MGD2, Monogalactosyldiacylglycerol synthase 2, chloroplastic (O82730; physiological direction left-to-right; experimental; PMID:11553816); MGD3, Monogalactosyldiacylglycerol synthase 3, chloroplastic (Q9SI93; physiological direction left-to-right; experimental; PMID:11553816)

Literature: PMID:11553816, PMID:20023301, PMID:8990209, PMID:16009708
